Reactions and enzymes of one metabolic pathway
- 2-dehydropantoate 2-reductase (EC 1.1.1.169) [Saccharomyces cerevisiae S288C PAN5; Escherichia coli K-12 panE; Arabidopsis thaliana KPR; Bacillus subtilis subsp. subtilis str. 168 panE]; ketol-acid reductoisomerase (NADP+) (EC 1.1.1.86) [Saccharomyces cerevisiae S288C ILV5; Escherichia coli K-12 ilvC; Arabidopsis thaliana At3g58610; Bacillus subtilis subsp. subtilis str. 168 ilvC]: (R)-pantoate + NADP+ = 2-dehydropantoate + NADPH + H+
   note: natural substrates
   ids: KEGG R02472; MetaCyc 2-DEHYDROPANTOATE-REDUCT-RXN; SABIO-RK 2405; BRENDA BR29231,BS187414,BS434963
- pantoate kinase (EC 2.7.1.169): ATP + (R)-pantoate = ADP + (R)-4-phosphopantoate
   note: natural substrates
   ids: KEGG R09378; MetaCyc RXN-11782; SABIO-RK 15739; BRENDA BR49258,BS407155
- 4-phosphopantoate-beta-alanine ligase (EC 6.3.2.36): ATP + (R)-4-phosphopantoate + beta-alanine = AMP + diphosphate + (R)-4'-phosphopantothenate
   note: natural substrates
   ids: KEGG R09379; MetaCyc RXN-11781; BRENDA BR49268,BS407112
- 3-methyl-2-oxobutanoate hydroxymethyltransferase (EC 2.1.2.11) [Saccharomyces cerevisiae S288C ECM31; Escherichia coli K-12 panB; Arabidopsis thaliana KPHMT1, KPHMT2; Bacillus subtilis subsp. subtilis str. 168 panB]: 5,10-methylene-tetrahydromethanopterin + 3-methyl-2-oxobutanoate + H2O = 2-dehydropantoate + tetrahydromethanopterin
   note: natural substrates
   ids: MetaCyc RXN-15635
Gene names in square brackets are Swiss-Prot proteins with that EC number.

Pathway: phosphopantothenate biosynthesis III (archaea) (MetaCyc pathway; reactions matched in BKMS-react)